Caption: C1-assimilation pathways in native and synthetic microbes. (a) Summary of described assimilatory pathways, including the ribulose monophosphate pathway (RuMP) variants (blue): including the oxidative pentose phosphate pathways (oxPPP) (1), phosphoketolase pathways, XFP-RuMP [33], also described as bifidobacterium shunt [39] and methanol-condensation cycle [57] (2), EDD-RuMP (3), and EMP-RuMP (4); the SC integrated with the EMCoA-P pathway(pink); and the Calvin cycle, CBB (green). (b) Carbon assimilation flux in Type I methanotrophs with the EDD-RuMP, initially predicted as the main methanotrophic pathways [43] but observed only in some strains during growth on methanol [37,39]; (c) Carbon flux in Type X methanotrophs, such as Methylococcus [78–80]; (d) Carbon flux in Type I methanotrophs, such as Methylotuvimicrobium, the EMP-RuMP variants enables the high efficiency of methane utilization, and commonly observed during growth on methane [38,40]; (e) Carbon assimilation in Type II methanotrophs, such as Methylosinus/Methylocystis [31,32]; (f) Autotrophic pathways for C1–assimilation found in some alphaproteobacterial and Verrucomicrobial [51] methanotrophs. (g) Synthetic C1 assimilation pathway, reconstructed in E.coli [58]. Connection line thickness indicates the predicted carbon flow based on -omics data analysis or direct 13C-carbon measurements. Gray lines represent pathways that are absent in the type of microorganism described
Paper: Harnessing the potential of microbial methane utilization for chasing sustainability. Marina G Kalyuzhnaya, et al. Curr Opin Biotechnol. 2025 Aug;94(NA). PMC12359086, F3
Pathway figure: C1-assimilation pathways in native and synthetic microbes
